Pathway: protein pupylation
Organism: Saccharopolyspora erythraea (strain ATCC 11635 / DSM 40517 / JCM 4748 / NBRC 13426 / NCIMB 8594 / NRRL 2338)

Class: Protein modification

Member: Pup--protein ligase, gene pafA (SACE_2254), UniProt A4FBY4, EC 6.3.1.19
  ATP + [prokaryotic ubiquitin-like protein]-L-glutamate + [protein]-L-lysine = ADP + phosphate + N(6)-([prokaryotic ubiquitin-like protein]-gamma-L-glutamyl)-[protein]-L-lysine.
  Function: Catalyzes the covalent attachment of the prokaryotic ubiquitin-like protein modifier Pup to the proteasomal substrate proteins, thereby targeting them for proteasomal degradation. This tagging system is termed pupylation. The ligation reaction involves the side-chain carboxylate of the C-terminal glutamate of Pup and the side-chain amino group of a substrate lysine.
  Evidence for the pathway: by sequence model
